A drug

Properties:
  Type: Peptide Monoclonal antibody
  Sequence: (Heavy chain) QVQLVQSGAE VKKPGSSVKV SCKASGYTFG NYWMQWVRQA PGQGLEWMGA IYEGTGKTVY IQKFADRVTI TADKSTSTAY MELSSLRSED TAVYYCARLS DYVSGFGYWG QGTTVTVSSA STKGPSVFPL APCSRSTSES TAALGCLVKD YFPEPVTVSW NSGALTSGVH TFPAVLQSSG LYSLSSVVTV PSSSLGTKTY TCNVDHKPSN TKVDKRVESK YGPPCPPCPA PEAAGGPSVF LFPPKPKDTL MISRTPEVTC VVVDVSQEDP EVQFNWYVDG VEVHNAKTKP REEQFNSTYR VVSVLTVLHQ DWLNGKEYKC KVSNKGLPSS IEKTISKAKG QPREPQVYTL PPSQEEMTKN QVSLTCLVKG FYPSDIAVEW ESNGQPENNY KTTPPVLDSD GSFFLYSRLT VDKSRWQEGN VFSCSVMHEA LHNHYTQKSL SLSLG (Light chain) DIQMTQSPSS LSASVGDRVT ITCRASKDIS KYLNWYQQKP GKAPKLLIYY TSGYHSGVPS RFSGSGSGTD FTLTISSLQP EDFATYYCQQ GDALPPTFGG GTKVEIKRTV AAPSVFIFPP SDEQLKSGTA SVVCLLNNFY PREAKVQWKV DNALQSGNSQ ESVTEQDSKD STYSLSSTLT LSKADYEKHK VYACEVTHQG LSSPVTKSFN RGEC (Disulfide bridge: H22-H96, H133-L214, H146-H202, H225-H'225, H228-H'228, H260-H320, H366-H424, H'22-H'96, H'133-L'214, H'146-H'202, H'260-H'320, H'366-H'424, L23-L88, L134-L194, L'23-L'88, L'134-L'194)

Efficacy:
  Analgesic, Antimigraine, Anti-calcitonin gene related peptide (GCRP) antibody

Targets:
  CALCA (CGRP)

This drug is Galcanezumab (USAN/INN).
KEGG drug D10936
Also called: Galcanezumab (genetical recombination) (JAN); Galcanezumab-gnlm; Emgality (TN)

Classification:
  Anatomical Therapeutic Chemical (ATC) classification > N NERVOUS SYSTEM > N02 ANALGESICS > N02C ANTIMIGRAINE PREPARATIONS > N02CD Calcitonin gene-related peptide (CGRP) antagonists > N02CD02 Galcanezumab
  USP drug classification > Antimigraine Agents > Calcitonin Gene-Related Peptide (CGRP) Receptor Antagonist > Galcanezumab
  Therapeutic category of drugs in Japan > 1  Agents affecting nervous system and sensory organs > 11  Agents affecting central nervous system > 119  Miscellaneous > 1190  Miscellaneous
  Target-based classification of drugs > Signaling molecules and receptors > Neuropeptides > Neuropeptides (GPCR-binding) > CALCA (CGRP)
  New drug approvals in the USA [br08319.html] > New molecular entities and new therapeutic biological products
  New drug approvals in Europe [br08329.html] > European public assessment reports (EPAR) authorised medicine
  New drug approvals in Japan [br08318.html] > Drugs with new active ingredients
  New drug approvals in the USA, Europe and Japan [br08328.html] > Approval dates by FDA, EMA and PMDA

Comment:
  Preventive treatment of migraine
  Therapeutic category: 1190
  ATC code: N02CD02
  Product: D10936<JP/US>

Cross-references:
  CAS: 1578199-75-3
  PubChem: 346930785
